Kinetic measurements of one enzymatic reaction
Bacillus badius: phenylalanine dehydrogenase (EC 1.4.1.20), pdh (Q59224). Source: Discrimination of aliphatic substrates by a single amino acid substitution in Bacillus badius and Bacillus sphaericus phenylalanine dehydrogenases (PMID 19270409).
  forward direction
  values for mutant G123S N-terminal His6-tagged, 25.0 °C: Km(L-Leucine) 0.0033 M, kcat(L-Leucine) 1.54 s^-1, kcat/Km(L-Leucine) 470 M^-1 s^-1
Lysinibacillus sphaericus: phenylalanine dehydrogenase (EC 1.4.1.20), pdh (P23307). Source: Single amino acid substitution in Bacillus sphaericus phenylalanine dehydrogenase dramatically increases its discrimination between phenylalanine and tyrosine substrates (PMID 12234181).
  forward direction; rate law Michaelis-Menten; recombinant; pH 10.4, 25 °C; Km(L-Leucine) 0.00055 ± 6.6e-05 M, kcat 0.7 ± 0.026 s^-1, kcat/Km(L-Leucine) 1300 M^-1 s^-1, concentration(NAD+) 0.0025 M
  forward direction
  reverse direction; rate law Michaelis-Menten; recombinant; pH 8.6, 25 °C; kcat 27 ± 2 s^-1, Km(4-Methyl-2-oxopentanoate) 0.02 ± 0.0027 M, concentration(NADH) 0.0001 M, kcat/Km(4-Methyl-2-oxopentanoate) 1400 M^-1 s^-1
  reverse direction
Lysinibacillus sphaericus: phenylalanine dehydrogenase (EC 1.4.1.20), pdh (P23307). Source: Kinetic analysis of phenylalanine dehydrogenase mutants designed for aliphatic amino acid dehydrogenase activity with guidance from homology-based modelling (PMID 14622249).
  forward direction; rate law Michaelis-Menten; pH 10.4, 25 °C; concentration(NAD+) 0.0025 M, kcat 0.7 ± 0.026 s^-1, Km(L-Leucine) 0.00055 ± 6.6e-05 M, kcat/Km(L-Leucine) 1300 M^-1 s^-1
  forward direction
  reverse direction
Lysinibacillus sphaericus: phenylalanine dehydrogenase (EC 1.4.1.20), pdh (P23307). Source: Discrimination of aliphatic substrates by a single amino acid substitution in Bacillus badius and Bacillus sphaericus phenylalanine dehydrogenases (PMID 19270409).
  forward direction
  values for mutant G124S N-terminal His6-tagged, 25.0 °C: Km(L-Leucine) 0.00018 M, kcat(L-Leucine) 0.6 s^-1, kcat/Km(L-Leucine) 3300 M^-1 s^-1
Streptomyces fradiae: valine dehydrogenase (NADP+) (EC 1.4.1.8), vdh (P40176). Source: Valine dehydrogenase from Streptomyces fradiae: purification and properties (PMID 3269392).
  forward direction; tissue mycelium; rate law Michaelis-Menten; pH 10.6, 30 °C; concentration(NAD+) 0.0015 M, Km(L-Leucine) 0.00067 ± 2e-05 M, concentration(L-Leucine) 0.0002 to 0.02 M
  reverse direction; tissue mycelium; rate law Michaelis-Menten; pH 8.8, 30 °C; concentration(4-Methyl-2-oxopentanoate) 0.0001 to 0.02 M, concentration(NADH) 0.0001 M, Km(4-Methyl-2-oxopentanoate) 0.00082 ± 2e-05 M, concentration(NH3) 0.1 M
Thermoactinomyces intermedius: phenylalanine dehydrogenase (EC 1.4.1.20), pdh (P22823). Source: Site-directed mutagenesis of a hexapeptide segment involved in substrate recognition of phenylalanine dehydrogenase from Thermoactinomyces intermedius (PMID 8407879).
  forward direction; pH 10.8, 22 °C; concentration(unknown compound) 0.021 mg/ml, concentration(NAD+) 0.0005 M, Km(L-Leucine) 9e-05 M, kcat 3.6 s^-1, kcat/Km(L-Leucine) 4e+04 M^-1 s^-1
  forward direction
  reverse direction; pH 9.5, 22 °C; concentration(NADH) 0.0001 M, Km(4-Methyl-2-oxopentanoate) 0.0091 M, concentration(NH3) 0.2 M, kcat 57 s^-1, kcat/Km(4-Methyl-2-oxopentanoate) 6200 M^-1 s^-1
  reverse direction

Reaction: NAD+ + H2O + L-Leucine <-> NADH + H+ + NH3 + 4-Methyl-2-oxopentanoate (SABIO-RK)